CASR-GABBR1 complex
Homo sapiens, CORUM

Functions: G protein-coupled receptor signaling pathway; gamma-aminobutyric acid signaling pathway; calcium ion homeostasis
Disease: Defects in the CaSR-mediated pathways cause secondary hyperparathyroidism (HPT), a prevalent human disorder characterized by parathyroid hormone (PTH) hypersecretion that inappropriately raises serum Ca2+ levels and causes multiorgan complications in bone, kidney, gastrointestinal tract, heart and central nervous system. Heterocomplex formation between the calcium-sensing receptor (CASR) and metabotropic gamma-aminobutyric acid (GABA) B1 receptor (GABBR1) was found in hyperplastic parathyroid glands (PTGs) of patients with primary and secondary HPT (PMID: 32694772).
Drugs: Coexpression of GABAB1R with the CaSR suppressed the maximal activation of Gq and Gi mediated by Ca2+ by 30–50%. These inhibitory effects were further exacerbated by addition of baclofen, thus indicating reduced homomeric CaSR signalling when CaSR/GABAB1R complexes are activated by baclofen. Baclofen did not affect Gq or Gi activation via CaSR alone, nor did Ca2+ affect G-protein activation via GABAB1R when each receptor was expressed alone in HEK293 cells. Similar inhibitory action of baclofen on Ca2+-mediated Gq activation were obtained in rat parathyroid-derived PTH-C1 cells with or without supplementation of exogenous CaSR and GABAB1R cDNAs. The results suggest that following baclofen binding, a conformational change transmitted from the GABAB1R to the homomeric CaSRs reduces efficacy of Gq, and Gi activation (extent and duration of G-protein signalling) of the latter receptors as a molecular basis to promote PTH secretion (PMID: 32694772).
Cell line: human parathyroid adenomas; HEK293 cells
Purification: coimmunoprecipitation; fluorescent resonance energy transfer
Reference: PMID 32694772

Subunits (2):
- CASR (calcium sensing receptor): Extracellular calcium-sensing receptor
- GABBR1 (gamma-aminobutyric acid type B receptor subunit 1): Gamma-aminobutyric acid type B receptor subunit 1
